naphtho(1,2-d)thiazol-2-ylamine
organism not stated, Comparative Toxicogenomics Database, MeSH C535212

Interactions in context:
- naphtho(1,2-d)thiazol-2-ylamine inhibits the reaction [3-fluoro-4-hydroxybenzoate analog results in decreased activity of KCNN3 protein] (PMID 23516517)
- naphtho(1,2-d)thiazol-2-ylamine inhibits the reaction [3-fluoro-4-hydroxybenzoate analog results in decreased activity of KCNN4 protein] (PMID 23516517)
